Caption: Scheme of the PA biosynthetic pathway. ANR, Anthocyanidin reductase; ANS, anthocyanidin synthase; CHI, chalcone isomerase; CHS, chalcone synthase; DFR, dihydroflavonol 4-reductase; DHD/SDH, 3-dehydroquinate dehydratase/shikimate 5-dehydrogenase; F3H, flavanone 3-hydroxylase; F3′H, flavanone 3′-hydroxylase; F3′5′H, flavanone 3′5′-hydroxylase; FLS, flavonol synthase; GTs, glycosyltransferases; LAR, leucoanthocyanidin reductase; OMT, O-methyltransferase; PAL, Phe ammonia lyase.
Paper: DkMyb4 Is a Myb Transcription Factor Involved in Proanthocyanidin Biosynthesis in Persimmon Fruit. Takashi Akagi, et al. Plant Physiol. 2009 Dec;151(4):2028-2045. PMC2785967, F1
Pathway figure: Scheme of the PA biosynthetic pathway
